VAMP8 (vesicle associated membrane protein 8)
Homo sapiens, PhosphoSitePlus regulatory sites

Protein type: Membrane protein, integral; Vesicle
UniProt: Q9BV40

Modified sites with a known effect (3):
- T48 phosphorylation: LEHLRNKtEDLEATS | domain Synaptobrevin | function: activity, inhibited | note: abolish function in SNARE complex during mast cell secretion, reduces in vitro ensemble vesicle fusion | PMID 27402227
- T54 phosphorylation: KTEDLEAtSEHFKTT | domain Synaptobrevin | function: activity, inhibited | note: abolish function in SNARE complex during mast cell secretion, reduces in vitro ensemble vesicle fusion | PMID 27402227
- S55 phosphorylation: TEDLEATsEHFKTTS | domain Synaptobrevin | function: activity, inhibited | note: abolish function in SNARE complex during mast cell secretion, reduces in vitro ensemble vesicle fusion | PMID 27402227
